iKS1317 (BioModels BIOMD0000001087): Transport reactions (part 1 of 2)
Organism: an unnamed organism
266 reactions and 301 genes.
The model assigns no subsystems; reactions are grouped by the KEGG pathway of their KEGG reaction, so a group may be only a fragment of its pathway.

1. inorganic diphosphatase (one proton translocation), EC 3.6.1.1
   H2O [cytoplasm] + Diphosphate [cytoplasm] -> H+ [extracellular] + 2 Phosphate [cytoplasm]
   Genes: SCO3409 or hppA [SCO3547]
   Rhea 24579; KEGG R00004; MetaNetX MNXR100808

2. calcium (Ca+2) transport in/out via proton antiport
   Calcium [cytoplasm] + H+ [extracellular] <-> Calcium [extracellular] + H+ [cytoplasm]
   Genes: SCC54.22c [SCO1962]

3. Cadmium (Cd+2) ABC transporter
   ATP [cytoplasm] + Cadmium [cytoplasm] + H2O [cytoplasm] -> ADP [cytoplasm] + Cadmium [extracellular] + H+ [cytoplasm] + Phosphate [cytoplasm]
   Genes: SC9B5.27 [SCO6460]

4. cadmium (Cd+2) transport in/out via proton antiport
   Cadmium [cytoplasm] + H+ [extracellular] <-> Cadmium [extracellular] + H+ [cytoplasm]
   Genes: 3SCF60.08c [SCO0776] or SCBAC36F5.21 [SCO1310] or SCC105.03c [SCO2772] or SC5F2A.34c [SCO6751]
   MetaNetX MNXR68979

5. chloride transport out via proton antiport (2:1)
   2 Chloride [extracellular] + H+ [cytoplasm] -> 2 Chloride [cytoplasm] + H+ [extracellular]
   Genes: SC7H1.34c [SCO5964] or SCIF3.22c [SCO6320]

6. ferricoelichelin transport via ABC system, EC 3.6.3.34
   ATP [cytoplasm] + Ferricoelichelin [extracellular] + H2O [cytoplasm] -> ADP [cytoplasm] + Ferricoelichelin [cytoplasm] + H+ [cytoplasm] + Phosphate [cytoplasm]
   Genes: (SCF34.14c [SCO0495] and SCF34.15c [SCO0496] and SCF34.16c [SCO0497] and SCF34.13c [SCO0494]) or (SC10G8.26c [SCO7398] and SC10G8.27c [SCO7399] and SC10G8.28c [SCO7400]) or (SCO0996 and SCO0997 and SCO0998) or (SCO2272 and SCO2273 and SCO2274) or (SCO7216 and SCO7217 and SCO7218)

7. coelichelin secretion
   Coelichelin (unloaded) [cytoplasm] + H+ [extracellular] -> Coelichelin (unloaded) [extracellular] + H+ [cytoplasm]
   Genes: SCF34.10c [SCO0491] and SCF34.12c [SCO0493]

8. iron (III) transport via ABC system, EC 3.6.3.30
   ATP [cytoplasm] + Fe3+ [extracellular] + H2O [cytoplasm] -> ADP [cytoplasm] + Fe3+ [cytoplasm] + H+ [cytoplasm] + Phosphate [cytoplasm]
   Genes: SC10A5.28c [SCO5923] and SC10A5.29c [SCO5924] and SC10A5.30c [SCO5925]
   MetaNetX MNXR68990

9. ferrioxamine B transport via ABC system
   ATP [cytoplasm] + Ferrioxamine B [extracellular] + H2O [cytoplasm] -> ADP [cytoplasm] + Ferrioxamine B [cytoplasm] + H+ [cytoplasm] + Phosphate [cytoplasm]
   Genes: (SC10G8.26c [SCO7398] and SC10G8.27c [SCO7399] and SC10G8.28c [SCO7400]) or SCC105.11 [SCO2780]

10. desferrioxamine B secretion
   Ferrioxamine B (unloaded) [cytoplasm] + H+ [extracellular] -> Ferrioxamine B (unloaded) [extracellular] + H+ [cytoplasm]

11. ferrioxamine E transport via ABC system
   ATP [cytoplasm] + Ferrioxamine E [extracellular] + H2O [cytoplasm] -> ADP [cytoplasm] + Ferrioxamine E [cytoplasm] + H+ [cytoplasm] + Phosphate [cytoplasm]
   Genes: SCC105.11 [SCO2780]

12. desferrioxamine E secretion
   Ferrioxamine E (unloaded) [cytoplasm] + H+ [extracellular] -> Ferrioxamine E (unloaded) [extracellular] + H+ [cytoplasm]

13. magnesium (+2) transport in via diffusion
   magnesium [extracellular] -> magnesium [cytoplasm]
   Genes: SCI52.09 [SCO1667] or SCP8.20c [SCO5157]
   MetaNetX MNXR8463

14. Magnesium (Mg+2) ABC transporter  (uptake)
   ATP [cytoplasm] + H2O [cytoplasm] + magnesium [extracellular] -> ADP [cytoplasm] + H+ [cytoplasm] + magnesium [cytoplasm] + Phosphate [cytoplasm]
   Genes: SCC121.02c [SCO2499]

15. molybdate transport via ABC system, EC 3.6.3.29
   ATP [cytoplasm] + H2O [cytoplasm] + Molybdate [extracellular] -> ADP [cytoplasm] + H+ [cytoplasm] + Molybdate [cytoplasm] + Phosphate [cytoplasm]
   Genes: SCH35.18c [SCO3706] and SCH35.19c [SCO3705] and SCH35.20c [SCO3704]
   MetaNetX MNXR2277

16. sodium transport out via proton antiport
   H+ [extracellular] + Sodium [cytoplasm] -> H+ [cytoplasm] + Sodium [extracellular]
   Genes: SCC54.22c [SCO1962]
   MetaNetX MNXR26704

17. sodium proton antiporter (H:NA is 2)
   2 H+ [extracellular] + Sodium [cytoplasm] -> 2 H+ [cytoplasm] + Sodium [extracellular]
   Genes: SCJ30.11c [SCO0015] or SCF85.13 [SCO0285] or nhaA [SCO3564] or SC8E7.29 [SCO7832]
   MetaNetX MNXR69006

18. ammonia reversible transport
   Ammonium [extracellular] <-> Ammonium [cytoplasm]
   Genes: SC7A1.27 [SCO5583] (can also be spontaneous)
   MetaNetX MNXR2301

19. NO transport (diffusion)
   Nitric oxide [extracellular] <-> Nitric oxide [cytoplasm]
   Genes: none (spontaneous)
   MetaNetX MNXR2307

20. o2 transport via diffusion
   O2 [extracellular] <-> O2 [cytoplasm]
   Genes: none (spontaneous)
   MetaNetX MNXR2308

21. phosphate reversible transport via symport
   H+ [extracellular] + Phosphate [extracellular] <-> H+ [cytoplasm] + Phosphate [cytoplasm]
   Genes: SCO4138 or SCI8.30 [SCO1845]
   MetaNetX MNXR82882

22. phosphate transport via ABC system (uptake)
   ATP [cytoplasm] + H2O [cytoplasm] + Phosphate [extracellular] -> ADP [cytoplasm] + H+ [cytoplasm] + 2 Phosphate [cytoplasm]
   Genes: (SCO4139 and SCO4140 and SCO4141 and SCO4142) or SCC42.09 [SCO2428] or (SC1A2.23c [SCO6814] and SC1A2.24c [SCO6815] and SC1A2.25c [SCO6816])

23. sulfate transport in via proton symport
   H+ [extracellular] + Sulfate [extracellular] -> H+ [cytoplasm] + Sulfate [cytoplasm]
   Genes: SCE39.26 [SCO3276]
   MetaNetX MNXR82533

24. sulfate transport via ABC system, EC 3.6.3.25
   ATP [cytoplasm] + H2O [cytoplasm] + Sulfate [extracellular] -> ADP [cytoplasm] + H+ [cytoplasm] + Phosphate [cytoplasm] + Sulfate [cytoplasm]
   Genes: SCH35.18c [SCO3706] and SCH35.19c [SCO3705] and SCH35.20c [SCO3704]
   MetaNetX MNXR2317

25. tungstate transport via ABC system
   ATP [cytoplasm] + H2O [cytoplasm] + Tungstate [extracellular] -> ADP [cytoplasm] + H+ [cytoplasm] + Phosphate [cytoplasm] + Tungstate [cytoplasm]
   Genes: SCH35.18c [SCO3706] and SCH35.19c [SCO3705] and SCH35.20c [SCO3704]

26. 1,4-alpha-D-glucan transport via ABC system
   1,4-alpha-D-glucan [extracellular] + ATP [cytoplasm] + H2O [cytoplasm] -> 1,4-alpha-D-glucan [cytoplasm] + ADP [cytoplasm] + H+ [cytoplasm] + Phosphate [cytoplasm]
   Genes: SCO2229 and SCO2230 and SCO2231 and SCO4240

27. 5-Dehydro-D-gluconate transport via proton symport, reversible
   5-Dehydro-D-gluconate [extracellular] + H+ [extracellular] <-> 5-Dehydro-D-gluconate [cytoplasm] + H+ [cytoplasm]
   Genes: SCO1680 or 2SCK36.14 [SCO4991]

28. 5-Methylthio-D-ribose transport via proton symport
   5-Methylthio-D-ribose [cytoplasm] + H+ [cytoplasm] -> 5-Methylthio-D-ribose [extracellular] + H+ [extracellular]
   MetaNetX MNXR83141

29. D-arabinitol transport via ABC system
   D-Arabinitol [extracellular] + ATP [cytoplasm] + H2O [cytoplasm] -> D-Arabinitol [cytoplasm] + ADP [cytoplasm] + H+ [cytoplasm] + Phosphate [cytoplasm]
   Genes: SCI7.17 [SCO1899] and SCI7.18 [SCO1900] and SCI7.16 [SCO1898] and SCO4240

30. 4-aminobutyrate transport in via proton symport
   4-Aminobutanoate [extracellular] + H+ [extracellular] -> 4-Aminobutanoate [cytoplasm] + H+ [cytoplasm]
   Genes: SC8E4.03 [SCO2628] or SC8E4A.01 [SCO2631]
   MetaNetX MNXR83143

31. acetaldehyde reversible transport
   Acetaldehyde [extracellular] <-> Acetaldehyde [cytoplasm]
   Genes: none (spontaneous)
   MetaNetX MNXR31729

32. N-Acetyl-D-glucosamine transport via PEP:Pyr PTS
   N-Acetyl-D-glucosamine [extracellular] + Phosphoenolpyruvate [cytoplasm] -> N-Acetyl-D-glucosamine 6-phosphate [cytoplasm] + Pyruvate [cytoplasm]
   Genes: SCE19A.05c [SCO2905] and SCE19A.06 [SCO2906] and SCE19A.07 [SCO2907] and SC1A8A.11 [SCO1391] and ptsH [SCO5841]
   MetaNetX MNXR81468

33. pyruvate reversible transport via proton symport
   H+ [extracellular] + Pyruvate [extracellular] <-> H+ [cytoplasm] + Pyruvate [cytoplasm]
   MetaNetX MNXR69364

34. O-Acetyl-L-serine transport via facilitated transport
   O-Acetyl-L-serine [cytoplasm] <-> O-Acetyl-L-serine [extracellular]
   Genes: SCC57A.27c [SCO2756]

35. Na+/Acetate symport
   Acetate [extracellular] + Sodium [extracellular] -> Acetate [cytoplasm] + Sodium [cytoplasm]
   Genes: SCI8.07c [SCO1822]

36. acetate transport via proton symport
   Acetate [extracellular] + H+ [extracellular] <-> Acetate [cytoplasm] + H+ [cytoplasm]
   MetaNetX MNXR3904

37. actinorhodin transport via facilitated transport
   Actinorhodin [cytoplasm] + 2 NAD+ [cytoplasm] -> gamma-actinorhodin [extracellular] + 2 NADH [cytoplasm]
   Genes: SCO5083 and SCO5084

38. adenine transport via proton symport (reversible)
   Adenine [extracellular] + H+ [extracellular] <-> Adenine [cytoplasm] + H+ [cytoplasm]
   Genes: SC9G1.02 [SCO6212] or SC9G1.04 [SCO6214] or SCD12A.17 [SCO4334] or SC6C5.09 [SCO6173]
   MetaNetX MNXR21918

39. adenosine transport in via proton symport, reversible
   Adenosine [extracellular] + H+ [extracellular] <-> Adenosine [cytoplasm] + H+ [cytoplasm]
   MetaNetX MNXR6719

40. 2-oxoglutarate reversible transport via symport
   2-Oxoglutarate [extracellular] + H+ [extracellular] <-> 2-Oxoglutarate [cytoplasm] + H+ [cytoplasm]
   Genes: SC6G3.06c [SCO6690]
   MetaNetX MNXR69276

41. L-alanine transport via ABC system
   L-Alanine [extracellular] + ATP [cytoplasm] + H2O [cytoplasm] -> ADP [cytoplasm] + L-Alanine [cytoplasm] + H+ [cytoplasm] + Phosphate [cytoplasm]
   Genes: (SCF42.19c [SCO0709] and SCF42.20c [SCO0710] and SCF42.17c [SCO0707] and SCF42.18c [SCO0708] and SCF42.16c [SCO0706]) or (SC7H2.25 [SCO2011] and SC7H2.26 [SCO2012] and SC7H2.23 [SCO2009] and SC7H2.24 [SCO2010] and SC7H2.22 [SCO2008]) or (SC8A11.09 [SCO7181] and SC8A11.10 [SCO7182] and SC8A11.11 [SCO7183] and SC8A11.12 [SCO7184] and SC8A11.13 [SCO7185])
   MetaNetX MNXR635

42. L-alanine reversible transport via proton symport
   L-Alanine [extracellular] + H+ [extracellular] <-> L-Alanine [cytoplasm] + H+ [cytoplasm]
   Genes: SCE19A.14c [SCO2914]
   MetaNetX MNXR3090

43. D-alanyl-D-alanine (DalaDala) transport via ABC system
   D-Alanyl-D-alanine [extracellular] + ATP [cytoplasm] + H2O [cytoplasm] -> ADP [cytoplasm] + D-Alanyl-D-alanine [cytoplasm] + H+ [cytoplasm] + Phosphate [cytoplasm]
   Genes: (SCO5115 and SCO5112 and SCO5114 and SCBAC31E11.06 [SCO5110] and SCO5113) or (SC9E12.05 [SCO5120] and SC9E12.06 [SCO5121] and SC9E12.03 [SCO5118] and SC9E12.04 [SCO5119] and SC9E12.02 [SCO5117]) or (SC9F2.04 [SCO5712] and SC9F2.03 [SCO5713] and SC9F2.02 [SCO5714] and SC3C3.02c [SCO5716])

44. L-alanine transport in via sodium symport
   L-Alanine [extracellular] + Sodium [extracellular] -> L-Alanine [cytoplasm] + Sodium [cytoplasm]
   Genes: SC8A11.25c [SCO7197]
   MetaNetX MNXR3091

45. allantoin transport in via proton symport
   Allantoin [extracellular] + H+ [extracellular] <-> Allantoin [cytoplasm] + H+ [cytoplasm]
   Genes: SC1A6.06 [SCO6417] or SCBAC17A6.33c [SCO7500]
   MetaNetX MNXR31743

46. L-arabinose transport via ABC system, EC 3.6.3.17
   L-Arabinose [extracellular] + ATP [cytoplasm] + H2O [cytoplasm] -> ADP [cytoplasm] + L-Arabinose [cytoplasm] + H+ [cytoplasm] + Phosphate [cytoplasm]
   Genes: SC3F9.02 [SCO6567] and SC3F9.03 [SCO6568] and SC3F9.04 [SCO6569]
   MetaNetX MNXR83147

47. L-arabinose transport via proton symport
   L-Arabinose [extracellular] + H+ [extracellular] <-> L-Arabinose [cytoplasm] + H+ [cytoplasm]
   MetaNetX MNXR55805

48. L-asparagine reversible transport via proton symport
   L-Asparagine [extracellular] + H+ [extracellular] <-> L-Asparagine [cytoplasm] + H+ [cytoplasm]
   Genes: SC5F2A.17 [SCO6734]
   MetaNetX MNXR3099

49. arsenite efflux via ATP hydrolysis
   arsenite [cytoplasm] + ATP [cytoplasm] + H2O [cytoplasm] -> ADP [cytoplasm] + arsenite [extracellular] + H+ [cytoplasm] + Phosphate [cytoplasm]
   Genes: SC9H11.21c [SCO7367] or SCH17.11 [SCO3577] or SCH17.12 [SCO3578]

50. L-aspartate transport via ABC system, EC 3.6.3.21
   L-Aspartate [extracellular] + ATP [cytoplasm] + H2O [cytoplasm] -> ADP [cytoplasm] + L-Aspartate [cytoplasm] + H+ [cytoplasm] + Phosphate [cytoplasm]
   Genes: gluA [SCO5777] and gluD [SCO5774] and gluC [SCO5775] and gluB [SCO5776]
   MetaNetX MNXR872

51. L-aspartate transport in via proton symport
   L-Aspartate [extracellular] + H+ [extracellular] -> L-Aspartate [cytoplasm] + H+ [cytoplasm]
   Genes: SCD35.05 [SCO4498]
   MetaNetX MNXR3104

52. Aspartate transport via proton symport (2 H)
   L-Aspartate [extracellular] + 2 H+ [extracellular] -> L-Aspartate [cytoplasm] + 2 H+ [cytoplasm]
   Genes: SC6A11.12 [SCO5436]
   MetaNetX MNXR874

53. beta-alanine transport in via proton symport
   beta-Alanine [extracellular] + H+ [extracellular] -> beta-Alanine [cytoplasm] + H+ [cytoplasm]
   Genes: SCE19A.14c [SCO2914]

54. (R)-3-Hydroxybutanoate transport via proton symport
   (R)-3-Hydroxybutanoate [extracellular] + H+ [extracellular] <-> (R)-3-Hydroxybutanoate [cytoplasm] + H+ [cytoplasm]
   MetaNetX MNXR3108

55. Biotin transport via proton symport
   Biotin [extracellular] + H+ [extracellular] -> Biotin [cytoplasm] + H+ [cytoplasm]
   MetaNetX MNXR69281

56. Cobinamide transport via ABC system (uptake), EC 3.6.3.33
   ATP [cytoplasm] + Cobinamide [extracellular] + H2O [cytoplasm] -> ADP [cytoplasm] + Cobinamide [cytoplasm] + H+ [cytoplasm] + Phosphate [cytoplasm]
   MetaNetX MNXR3114

57. Cob(1)alamin transport via ABC system, EC 3.6.3.33
   ATP [cytoplasm] + Cob(I)alamin [extracellular] + H2O [cytoplasm] -> ADP [cytoplasm] + Cob(I)alamin [cytoplasm] + H+ [cytoplasm] + Phosphate [cytoplasm]
   MetaNetX MNXR81871

58. calcium-dependent antibiotics 2b transport via ABC system
   ATP [cytoplasm] + calcium-dependent antibiotics 2b [cytoplasm] + H2O [cytoplasm] -> ADP [cytoplasm] + calcium-dependent antibiotics 2b [extracellular] + H+ [cytoplasm] + Phosphate [cytoplasm]
   Genes: (SCE8.16c [SCO3223] and SCE8.17c [SCO3224]) or SCE29.04c [SCO3235]

59. cellobiose transport via ABC system
   ATP [cytoplasm] + Cellobiose [extracellular] + H2O [cytoplasm] -> ADP [cytoplasm] + Cellobiose [cytoplasm] + H+ [cytoplasm] + Phosphate [cytoplasm]
   Genes: (2SCC13.04 [SCO2796] and 2SCC13.05 [SCO2797] and 2SCC13.03 [SCO2795] and SCO4240) or (SC5F1.10 [SCO7556] and SC5F1.11 [SCO7557] and SC5F1.09 [SCO7555] and SCO4240)
   MetaNetX MNXR69289

60. choline transport via ABC system
   ATP [cytoplasm] + Choline [extracellular] + H2O [cytoplasm] -> ADP [cytoplasm] + Choline [cytoplasm] + H+ [cytoplasm] + Phosphate [cytoplasm]
   Genes: (SCE19A.31 [SCO2931] and SCE19A.30 [SCO2930] and SCE19A.32 [SCO2932] and SCE19A.33 [SCO2933]) or (SC9B1.09 [SCO6062] and SC9B1.10 [SCO6063] and SC9B1.11 [SCO6064] and SC9B1.12 [SCO6065])
   MetaNetX MNXR55660

61. choline transport via proton symport
   Choline [extracellular] + H+ [extracellular] -> Choline [cytoplasm] + H+ [cytoplasm]
   Genes: SC5F2A.22 [SCO6739]
   MetaNetX MNXR3132

62. chitobiose transport via ABC system
   ATP [cytoplasm] + N,N'-diacetylchitobiose [extracellular] + H2O [cytoplasm] -> ADP [cytoplasm] + N,N'-diacetylchitobiose [cytoplasm] + H+ [cytoplasm] + Phosphate [cytoplasm]
   Genes: (SC7E4.29 [SCO5232] and SC7E4.30 [SCO5233] and SC7E4.31 [SCO5234] and SCO4240) or (SC7B7.02 [SCO6005] and SC7b7.03 [SCO6006] and SC7b7.04 [SCO6007] and SCO4240)

63. CO2 transporter via diffusion
   CO2 [extracellular] <-> CO2 [cytoplasm]
   Genes: none (spontaneous)
   MetaNetX MNXR1225

64. cytosine transport in via proton symport
   Cytosine [extracellular] + H+ [extracellular] -> Cytosine [cytoplasm] + H+ [cytoplasm]
   Genes: SC5G5.04c [SCO0572]
   MetaNetX MNXR3137

65. cytosine transport in via proton symport, reversible
   Cytosine [extracellular] + H+ [extracellular] <-> Cytosine [cytoplasm] + H+ [cytoplasm]
   Genes: SC1C2.05c [SCO5524] or SC7A1.23c [SCO5579]

66. cytidine transport in via proton symport, reversible
   Cytidine [extracellular] + H+ [extracellular] <-> Cytidine [cytoplasm] + H+ [cytoplasm]
   MetaNetX MNXR83172

67. deoxyadenosine transport in via proton symport
   Deoxyadenosine [extracellular] + H+ [extracellular] -> Deoxyadenosine [cytoplasm] + H+ [cytoplasm]
   MetaNetX MNXR3153

68. D-alanine transport in via proton symport
   D-Alanine [extracellular] + H+ [extracellular] -> D-Alanine [cytoplasm] + H+ [cytoplasm]
   Genes: SCE19A.14c [SCO2914]
   MetaNetX MNXR69298

69. M-diaminopimelic acid ABC transport
   meso-2,6-Diaminoheptanedioate [extracellular] + ATP [cytoplasm] + H2O [cytoplasm] -> meso-2,6-Diaminoheptanedioate [cytoplasm] + ADP [cytoplasm] + H+ [cytoplasm] + Phosphate [cytoplasm]
   MetaNetX MNXR1433

70. deoxycytidine transport in via proton symport
   Deoxycytidine [extracellular] + H+ [extracellular] -> Deoxycytidine [cytoplasm] + H+ [cytoplasm]
   MetaNetX MNXR3176

71. 2-dehydro-3-deoxy-D-gluconate transport via proton symport, reversible
   2-Dehydro-3-deoxy-D-gluconate [extracellular] + H+ [extracellular] <-> 2-Dehydro-3-deoxy-D-gluconate [cytoplasm] + H+ [cytoplasm]
   MetaNetX MNXR1483

72. deoxyguanosine transport in via proton symport
   Deoxyguanosine [extracellular] + H+ [extracellular] -> Deoxyguanosine [cytoplasm] + H+ [cytoplasm]
   MetaNetX MNXR2979

73. Dihydroxyacetone transport via facilitated diffusion
   Dihydroxyacetone [extracellular] <-> Dihydroxyacetone [cytoplasm]
   MetaNetX MNXR1541

74. deoxyinosine transport in via proton symport
   Deoxyinosine [extracellular] + H+ [extracellular] -> Deoxyinosine [cytoplasm] + H+ [cytoplasm]
   MetaNetX MNXR3188

75. D-lactate transport via proton symport
   H+ [extracellular] + D-Lactate [extracellular] <-> H+ [cytoplasm] + D-Lactate [cytoplasm]
   Genes: SCE34.10c [SCO3029]
   MetaNetX MNXR3189

76. deoxyribose transport via diffusion
   Deoxyribose [extracellular] <-> Deoxyribose [cytoplasm]
   MetaNetX MNXR55668

77. deoxyuridine transport in via proton symport
   Deoxyuridine [extracellular] + H+ [extracellular] -> Deoxyuridine [cytoplasm] + H+ [cytoplasm]
   MetaNetX MNXR69304

78. epimelibiose transport in via symport
   Epimelibiose [extracellular] + H+ [extracellular] -> Epimelibiose [cytoplasm] + H+ [cytoplasm]

79. ethanolamine transport in via proton symport
   Ethanolamine [extracellular] + H+ [extracellular] -> Ethanolamine [cytoplasm] + H+ [cytoplasm]

80. ethanol reversible transport via diffusion
   Ethanol [extracellular] <-> Ethanol [cytoplasm]
   Genes: none (spontaneous)
   MetaNetX MNXR83181

81. formaldehyde transport via diffusion
   Formaldehyde [extracellular] <-> Formaldehyde [cytoplasm]
   Genes: none (spontaneous)

82. formate transport via diffusion
   Formate [cytoplasm] -> Formate [extracellular]
   Genes: none (spontaneous)
   MetaNetX MNXR31780

83. D-fructose transport via PEP:Pyr PTS
   D-Fructose [extracellular] + Phosphoenolpyruvate [cytoplasm] -> D-Fructose 1-phosphate [cytoplasm] + Pyruvate [cytoplasm]
   Genes: SCE22.13c [SCO3196] and SC1A8A.11 [SCO1391] and ptsH [SCO5841]
   MetaNetX MNXR82881

84. Fumarate transport via proton symport (2 H)
   Fumarate [extracellular] + 2 H+ [extracellular] -> Fumarate [cytoplasm] + 2 H+ [cytoplasm]
   Genes: SC6A11.12 [SCO5436]
   MetaNetX MNXR2343

85. succinate/fumarate antiporter
   Fumarate [extracellular] + Succinate [cytoplasm] <-> Fumarate [cytoplasm] + Succinate [extracellular]
   MetaNetX MNXR69575

86. succinate transport via proton symport (2 H)
   2 H+ [extracellular] + Succinate [extracellular] -> 2 H+ [cytoplasm] + Succinate [cytoplasm]
   Genes: SC6A11.12 [SCO5436]
   MetaNetX MNXR3318

87. succinate dehydrogenase (menaquione-9), EC 1.3.99.1
   2 H+ [extracellular] + Menaquinone 9 [cytoplasm] + Succinate [cytoplasm] -> Fumarate [cytoplasm] + 2 H+ [cytoplasm] + Menaquinol 9 [cytoplasm]
   Genes: (sdhA [SCO4856] or sdhA [SCO5107] or SC4B10.10c [SCO7109]) and (sdhB [SCO4855] or SCO5106) and SC5G8.26c [SCO4858] and SC5G8.25c [SCO4857]
   MetaNetX MNXR2846

88. Nitrate reductase (menaquinol-9), EC 1.7.99.4
   2 H+ [cytoplasm] + Menaquinol 9 [cytoplasm] + Nitrate [cytoplasm] -> H2O [cytoplasm] + 2 H+ [extracellular] + Menaquinone 9 [cytoplasm] + Nitrite [cytoplasm]
   Genes: (narG2 [SCO0216] and narH2 [SCO0217] and narJ2 [SCO0218] and narI2 [SCO0219]) or (SCO4947 and SCO4948 and SCO4949 and SCO4950) or (narI [SCO6532] and narJ [SCO6533] and narH [SCO6534] and narG [SCO6535]) or SC7A8.12 [SCO2473]
   MetaNetX MNXR53617

89. NADH dehydrogenase (menaquinone-9 & 3 protons), EC 1.6.5.3
   4 H+ [cytoplasm] + Menaquinone 9 [cytoplasm] + NADH [cytoplasm] -> 3 H+ [extracellular] + Menaquinol 9 [cytoplasm] + NAD+ [cytoplasm]
   Genes: (SCO4562 or SCO4599) and (SCO4563 or SCO4600) and SCO4564 and (SCO3392 or SCO4565) and SCO4566 and (SCO4567 or SC4B5.10c [SCO6560]) and SCO4568 and (SCO4569 or SCO4602) and (SCO4570 or SCO4603) and (SCO4571 or SCO4604) and (SCO4572 or SCO4605) and (SCO4573 or SCO4606 or SC6F7.07 [SCO6954]) and (SCO4574 or SCO4607) and (SCO4575 or SCO4608)
   Rhea 29238; KEGG R02163; MetaNetX MNXR107856

90. cytochrome bc1c complex (reductase, menaquinol: 2 protons)
   2 Ferricytochrome c [cytoplasm] + 6 H+ [cytoplasm] + Menaquinol 9 [cytoplasm] -> 2 Ferrocytochrome c [cytoplasm] + 6 H+ [extracellular] + Menaquinone 9 [cytoplasm]
   Genes: SCO2150 and SCO2149 and (qcrB3 [SCO7236] or SCO2148 or SCO7120)

91. cytochrome oxidase bd (menaquinol-9: 2 protons)
   2 H+ [cytoplasm] + Menaquinol 9 [cytoplasm] + 0.5 O2 [cytoplasm] -> H2O [cytoplasm] + 2 H+ [extracellular] + Menaquinone 9 [cytoplasm]
   Genes: SCO3945 and SCO3946
   Rhea 30262; KEGG R09492; MetaNetX MNXR112913

92. nitrite transport in via proton symport, reversible
   H+ [extracellular] + Nitrite [extracellular] <-> H+ [cytoplasm] + Nitrite [cytoplasm]
   Genes: SCE59.18c [SCO2959] or SCJ12.25c [SCO0213]
   MetaNetX MNXR2305

93. nitrate transport in via nitrite antiport
   Nitrite [cytoplasm] + Nitrate [extracellular] -> Nitrite [extracellular] + Nitrate [cytoplasm]
   Genes: SCE59.18c [SCO2959] or SCJ12.25c [SCO0213]
   MetaNetX MNXR2306

94. nitrate transport via diffusion
   Nitrate [extracellular] <-> Nitrate [cytoplasm]
   MetaNetX MNXR3962

95. Citrate transport via succinate antiport
   Citrate [extracellular] + Succinate [cytoplasm] -> Citrate [cytoplasm] + Succinate [extracellular]
   Genes: SC6G10.17 [SCO2144]
   MetaNetX MNXR1179

96. citrate transport out via proton antiport
   Citrate [cytoplasm] + H+ [extracellular] -> Citrate [extracellular] + H+ [cytoplasm]

97. succintate transport via proton symport (3 H)
   3 H+ [extracellular] + Succinate [extracellular] -> 3 H+ [cytoplasm] + Succinate [cytoplasm]
   MetaNetX MNXR69594

98. succinate efflux via proton symport
   H+ [cytoplasm] + Succinate [cytoplasm] -> H+ [extracellular] + Succinate [extracellular]
   MetaNetX MNXR3978

99. tartrate/succinate antiporter
   Succinate [cytoplasm] + D-tartrate [extracellular] <-> Succinate [extracellular] + D-tartrate [cytoplasm]
   MetaNetX MNXR3981

100. D-galactonate transport via proton symport
   D-Galactonate [extracellular] + H+ [extracellular] -> D-Galactonate [cytoplasm] + H+ [cytoplasm]
   Genes: SC5G9.22 [SCO0313]

101. 1-alpha-D-Galactosyl-myo-inositol transport in via symport
   1-alpha-D-Galactosyl-myo-inositol [extracellular] + H+ [extracellular] -> 1-alpha-D-Galactosyl-myo-inositol [cytoplasm] + H+ [cytoplasm]

102. galactose transport via sodium symport
   D-Galactose [extracellular] + Sodium [extracellular] -> D-Galactose [cytoplasm] + Sodium [cytoplasm]
   Genes: SCE66.18 [SCO3139]
   MetaNetX MNXR83184

103. galactosylglycerol transport in via symport
   Galactosylglycerol [extracellular] + H+ [extracellular] -> Galactosylglycerol [cytoplasm] + H+ [cytoplasm]

104. D-gluconate transport via proton symport, reversible
   D-Gluconate [extracellular] + H+ [extracellular] <-> D-Gluconate [cytoplasm] + H+ [cytoplasm]
   Genes: SCO1680 or 2SCK36.14 [SCO4991]
   MetaNetX MNXR2667

105. D-glucarate transport via proton symport, reversible
   D-Glucarate [extracellular] + H+ [extracellular] <-> D-Glucarate [cytoplasm] + H+ [cytoplasm]
   Genes: SCC77.08c [SCO2541]
   MetaNetX MNXR2676

106. D-glucose transport in via proton symport
   D-Glucose [extracellular] + H+ [extracellular] -> D-Glucose [cytoplasm] + H+ [cytoplasm]
   Genes: SC7A1.22 [SCO5578] or SC9A4.15 [SCO7153]
   MetaNetX MNXR83189

107. L-glutamine transport via ABC system, EC 3.6.3.21
   ATP [cytoplasm] + L-Glutamine [extracellular] + H2O [cytoplasm] -> ADP [cytoplasm] + L-Glutamine [cytoplasm] + H+ [cytoplasm] + Phosphate [cytoplasm]
   Genes: SCO5258 and SCO5259 and SCO5260
   MetaNetX MNXR30684

108. L-glutamate transport via ABC system, EC 3.6.3.21
   ATP [cytoplasm] + L-Glutamate [extracellular] + H2O [cytoplasm] -> ADP [cytoplasm] + L-Glutamate [cytoplasm] + H+ [cytoplasm] + Phosphate [cytoplasm]
   Genes: gluA [SCO5777] and gluD [SCO5774] and gluC [SCO5775] and gluB [SCO5776]
   MetaNetX MNXR39726

109. L-glutamate transport via proton symport, reversible
   L-Glutamate [extracellular] + H+ [extracellular] <-> L-Glutamate [cytoplasm] + H+ [cytoplasm]
   Genes: SCD35.05 [SCO4498]
   MetaNetX MNXR3208

110. Glyceraldehyde facilitated diffusion
   D-Glyceraldehyde [extracellular] <-> D-Glyceraldehyde [cytoplasm]
   Genes: SCO1659 or 2SCD60.23c [SCO4057]
   MetaNetX MNXR2741

111. Glycine betaine transport via ABC system
   ATP [cytoplasm] + Glycine betaine [extracellular] + H2O [cytoplasm] -> ADP [cytoplasm] + Glycine betaine [cytoplasm] + H+ [cytoplasm] + Phosphate [cytoplasm]
   Genes: (SCE19A.31 [SCO2931] and SCE19A.30 [SCO2930] and SCE19A.32 [SCO2932] and SCE19A.33 [SCO2933]) or (SC9B1.09 [SCO6062] and SC9B1.10 [SCO6063] and SC9B1.11 [SCO6064] and SC9B1.12 [SCO6065])
   MetaNetX MNXR2744

112. Glycine betaine transport via proton symport
   Glycine betaine [extracellular] + H+ [extracellular] -> Glycine betaine [cytoplasm] + H+ [cytoplasm]
   Genes: 2SCG58.25 [SCO1225] or SCC53.27 [SCO2336] or SC10G8.23c [SCO7395]
   MetaNetX MNXR3212

113. D-glycerate transport via proton symport, reversible
   (R)-Glycerate [extracellular] + H+ [extracellular] <-> (R)-Glycerate [cytoplasm] + H+ [cytoplasm]
   Genes: SCC77.08c [SCO2541]

114. glycolate transport via proton symport (irreversible)
   Glycolate [extracellular] + H+ [extracellular] -> Glycolate [cytoplasm] + H+ [cytoplasm]
   Genes: SCE34.10c [SCO3029]
   MetaNetX MNXR31792

115. glycolate transport via diffusion
   Glycolate [extracellular] <-> Glycolate [cytoplasm]
   MetaNetX MNXR3931

116. glycolate transport via sodium symport
   Glycolate [extracellular] + Sodium [extracellular] -> Glycolate [cytoplasm] + Sodium [cytoplasm]
   Genes: SCI8.07c [SCO1822]

117. glycerol transport via channel
   Glycerol [cytoplasm] <-> Glycerol [extracellular]
   Genes: SCO1659 or 2SCD60.23c [SCO4057]
   MetaNetX MNXR3222

118. glycine reversible transport via proton symport
   Glycine [extracellular] + H+ [extracellular] <-> Glycine [cytoplasm] + H+ [cytoplasm]
   Genes: SCE19A.14c [SCO2914]
   MetaNetX MNXR3223

119. glycine transport in via sodium symport
   Glycine [extracellular] + Sodium [extracellular] -> Glycine [cytoplasm] + Sodium [cytoplasm]
   Genes: SC8A11.25c [SCO7197]
   MetaNetX MNXR3225

120. guanosine transport in via proton symport
   Guanosine [extracellular] + H+ [extracellular] -> Guanosine [cytoplasm] + H+ [cytoplasm]
   MetaNetX MNXR83040

121. Guanine transport via diffusion
   Guanine [extracellular] <-> Guanine [cytoplasm]
   MetaNetX MNXR69316

122. guanine transport in via proton symport
   Guanine [extracellular] + H+ [extracellular] -> Guanine [cytoplasm] + H+ [cytoplasm]
   Genes: SC9G1.02 [SCO6212] or SC9G1.04 [SCO6214]
   MetaNetX MNXR83196

123. hydrogen peroxide transport via diffusion
   Hydrogen peroxide [extracellular] <-> Hydrogen peroxide [cytoplasm]
   Genes: none (spontaneous)
   MetaNetX MNXR83197

124. H2O transport via diffusion
   H2O [extracellular] <-> H2O [cytoplasm]
   Genes: none (spontaneous)
   MetaNetX MNXR2865

125. h2s transport
   Hydrogen sulfide [extracellular] <-> Hydrogen sulfide [cytoplasm]
   Genes: none (spontaneous)
   MetaNetX MNXR8719

126. L-histidine reversible transport via proton symport
   H+ [extracellular] + L-Histidine [extracellular] <-> H+ [cytoplasm] + L-Histidine [cytoplasm]
   Genes: SCE19A.14c [SCO2914]
   MetaNetX MNXR3240

127. L-homoserineserine efflux via proton symport
   H+ [extracellular] + L-Homoserine [cytoplasm] -> H+ [cytoplasm] + L-Homoserine [extracellular]
   Genes: SCD10.06 [SCO4374] or SCE94.13 [SCO3362]

128. L-idonate transport via proton symport, reversible, EC 3.6.3
   H+ [extracellular] + L-Idonate [extracellular] <-> H+ [cytoplasm] + L-Idonate [cytoplasm]
   Genes: SCO1680 or 2SCK36.14 [SCO4991]
   MetaNetX MNXR69276

129. L-isoleucine transport via ABC system
   ATP [cytoplasm] + H2O [cytoplasm] + L-Isoleucine [extracellular] -> ADP [cytoplasm] + H+ [cytoplasm] + L-Isoleucine [cytoplasm] + Phosphate [cytoplasm]
   Genes: (SCF42.19c [SCO0709] and SCF42.20c [SCO0710] and SCF42.17c [SCO0707] and SCF42.18c [SCO0708] and SCF42.16c [SCO0706]) or (SC7H2.25 [SCO2011] and SC7H2.26 [SCO2012] and SC7H2.23 [SCO2009] and SC7H2.24 [SCO2010] and SC7H2.22 [SCO2008]) or (SC8A11.09 [SCO7181] and SC8A11.10 [SCO7182] and SC8A11.11 [SCO7183] and SC8A11.12 [SCO7184] and SC8A11.13 [SCO7185])
   MetaNetX MNXR3094

130. L-isoleucine transport via proton symport
   H+ [extracellular] + L-Isoleucine [extracellular] <-> H+ [cytoplasm] + L-Isoleucine [cytoplasm]
   MetaNetX MNXR1983

131. Indole transport via proton symport, reversible
   H+ [extracellular] + Indole [extracellular] <-> H+ [cytoplasm] + Indole [cytoplasm]
   MetaNetX MNXR3104

132. Na+/myo-inositol symporter
   myo-Inositol [extracellular] + Sodium [extracellular] -> myo-Inositol [cytoplasm] + Sodium [cytoplasm]
   Genes: SCE66.18 [SCO3139]